Relations of Homo sapiens KBTBD3 in Comparative Toxicogenomics Database, through Pathway Commons

KBTBD3 is affected by 17beta-estradiol [PMID 31614463]; 3',5'-cyclic UMP; aflatoxin B1 [PMID 22100608]; benzo[a]pyrene [PMID 27901495]; carbamazepine [PMID 25979313]; cyclosporin A [PMID 20106945]; dicrotophos [PMID 28302478]; melphalan [PMID 22363485]; methyl methanesulfonate [PMID 23649840, 26011545]; methylmercury chloride [PMID 27188386]; nickel atom [PMID 24768652, 25583101]; quercetin [PMID 21632981]; silicon dioxide [PMID 25895662]; sunitinib [PMID 31533062]; urethane [PMID 28818685]; valproic acid [PMID 28001369, 29154799]; vorinostat [PMID 27188386].